Glycerophospholipid metabolism in Clostridium perfringens (strain 13 / Type A)

Class: Membrane lipid metabolism

Member: Glycerol-3-phosphate dehydrogenase [NAD(P)+], gene gpsA (CPE1754), UniProt Q8XJK2, EC 1.1.1.94
  dihydroxyacetone phosphate + NADH + H(+) => sn-glycerol 3-phosphate + NAD(+) [RHEA:11092]
  dihydroxyacetone phosphate + NADPH + H(+) => sn-glycerol 3-phosphate + NADP(+) [RHEA:11096]
  Location: Cytoplasm
  Evidence for the pathway: by sequence model
